Published model iMA945: Pyruvate metabolism
Organism: an organism that the file does not name
7 reactions.
The model file names no subsystems; reactions are grouped by the subsystem or pathway that their identifiers have in BiGG, VMH, KEGG or MetaCyc, so a group may be only a fragment of its pathway.

reaction | equation | compartment | EC | gene rule | PMID
acetate kinase | ac + atp ⇌ actp + adp | cytoplasm | 2.7.2.1, 2.7.2.15 | - | -
phosphotransacetylase | accoa + pi ⇌ actp + coa | cytoplasm | 2.3.1.8 | - | -
alcohol dehydrogenase (ethanol) | etoh + nad ⇌ acald + h + nadh | cytoplasm | 1.1.1.1, 1.1.1.71 | - | -
acetaldehyde dehydrogenase (acetylating) | acald + coa + nad ⇌ accoa + h + nadh | cytoplasm | 1.2.1.10 | - | -
D-lactate dehydrogenase | lac-D + nad ⇌ h + nadh + pyr | cytoplasm | 1.1.1.28 | - | -
pyruvate formate lyase | coa + pyr → accoa + for | cytoplasm | 2.3.1.54 | - | -
Formate-hydrogen lyase | for + h → co2 + h2 | cytoplasm | - | - | -